Phenylalanine, tyrosine, and tryptophan biosynthesis
Organism: Saccharomyces cerevisiae. WikiPathways WP27.
Classified as: phenylalanine, tyrosine and tryptophan biosynthetic pathway

Phenylalanine, tyrosine, and tryptophan biosynthesis, starting with erythrose-4-phosphate. Based on yeastgenome.org.

Steps of the pathway:
- erythrose-4-phosphate + (phosphoenolpyruvate, H₂O) leads to 3-deoxy-D-arabino-heptulosonate-7-phosphate + phosphate (catalysed by (ARO3, ARO4))
- 3-deoxy-D-arabino-heptulosonate-7-phosphate + phosphate leads to 3-Dehydroquinate (catalysed by ARO1)
- 3-Dehydroquinate leads to 3-Dehydroshikimate (catalysed by ARO1; this step cleaves H₂O)
- 3-Dehydroshikimate + NADPH leads to Shikimate + NADP+ (catalysed by ARO1)
- Shikimate + ATP leads to Shikimate-3-Phosphate + ADP (catalysed by ARO1)
- Shikimate-3-Phosphate + phosphoenolpyruvate leads to 5-enolpyruvyl-shikimate-3-phosphate + phosphate (catalysed by ARO1)
- 5-enolpyruvyl-shikimate-3-phosphate leads to chorismate + phosphate (catalysed by ARO2)
- chorismate + L-glutamine leads to anthranilate + L-glutamate pyruvate (catalysed by (TRP2, TRP3))
- chorismate leads to prephenate (catalysed by ARO7)
- anthranilate + PRPP leads to N-(5’-phoshporibosyl)-anthranilate + pyrophosphate (catalysed by TRP4)
- N-(5’-phoshporibosyl)-anthranilate leads to 1-(o-carbosyphenylamino)-1’-deoxyribulose-5’-P (catalysed by TRP1)
- 1-(o-carbosyphenylamino)-1’-deoxyribulose-5’-P leads to indole-3-glycerol-phosphate (catalysed by TRP3; this step cleaves (H₂O, CO₂))
- indole-3-glycerol-phosphate + (L-serine, H₂O) leads to L-tryptophan + glyceraldehyde-3-phosphate (catalysed by TRP5)
- prephenate + NADP+ leads to p-hydroxyphenylpyruvate + (CO₂, NADPH) (catalysed by TYR1)
- prephenate leads to Phenylpyruvate (catalysed by PHA2; this step cleaves (CO₂, H₂O))
- p-hydroxyphenylpyruvate + L-glutamate leads to L-tyrosine + 2-Oxoglutarate (catalysed by (ARO8, ARO9))
- Phenylpyruvate + L-glutamate leads to L-phenylalanine + 2-Oxoglutarate (catalysed by (ARO9, ARO8))

Gene products (14): PHA2, TRP1, ARO1, ARO8, ARO9, TYR1, ARO2, TRP4, ARO7, TRP5, ARO3, TRP3, TRP2, ARO4

Small molecules: Shikimate (CHEBI:16119), PRPP (CAS 97-55-2), phosphoenolpyruvate (CAS 138-08-9), 5-enolpyruvyl-shikimate-3-phosphate, 3-Dehydroshikimate (CHEBI:30918), glyceraldehyde-3-phosphate (CAS 591-57-1), NADP+ (CHEBI:18009), prephenate (CAS 126-49-8), phosphate (CAS 14265-44-2), p-hydroxyphenylpyruvate (CHEBI:36242), 2-Oxoglutarate (CHEBI:30915), L-tyrosine (CAS 60-18-4), 1-(o-carbosyphenylamino)-1’-deoxyribulose-5’-P, L-glutamate pyruvate, L-glutamate (CAS 56-86-0), Shikimate-3-Phosphate (Wikidata Q27095143), erythrose-4-phosphate (CAS 585-18-2), indole-3-glycerol-phosphate, pyrophosphate (CAS 2466-09-3), H₂O (CHEBI:15377), L-serine (CAS 56-45-1), ADP (CAS 58-64-0), CO₂ (CHEBI:16526), NADPH (CAS 53-57-6), 3-Dehydroquinate (CHEBI:32364), chorismate (CHEBI:17333), N-(5’-phoshporibosyl)-anthranilate, anthranilate (CHEBI:16567), L-phenylalanine (CAS 63-91-2), 3-deoxy-D-arabino-heptulosonate-7-phosphate (CHEBI:18150), ATP (CAS 1927-31-7), Phenylpyruvate (CHEBI:30851), L-tryptophan (CAS 73-22-3), L-glutamine (CAS 56-85-9)